taurine dioxygenase
Rhea reaction RHEA:15909

Enzyme classification: EC 1.14.11.17, taurine dioxygenase
Equation: taurine + 2-oxoglutarate + O2 = aminoacetaldehyde + sulfite + succinate + CO2 + H(+)
Left side:
- taurine [taurine zwitterion]: CHEBI:507393; formula C2H7NO3S, charge 0; SMILES [NH3+]CCS(=O)(=O)[O-]
- 2-oxoglutarate [2-oxoglutarate(2−)]: CHEBI:16810; formula C5H4O5, charge -2; SMILES O=C([O-])CCC(=O)C(=O)[O-]
- O2 [dioxygen]: CHEBI:15379; formula O2, charge 0; SMILES O=O
Right side:
- aminoacetaldehyde [ammonioacetaldehyde]: CHEBI:58213; formula C2H6NO, charge 1; SMILES [NH3+]CC=O
- sulfite: CHEBI:17359; formula O3S, charge -2; SMILES O=S([O-])[O-]
- succinate [succinate(2−)]: CHEBI:30031; formula C4H4O4, charge -2; SMILES O=C([O-])CCC(=O)[O-]
- CO2 [carbon dioxide]: CHEBI:16526; formula CO2, charge 0; SMILES O=C=O
- H(+) [hydron]: CHEBI:15378; formula H, charge 1; SMILES [H+]
Reaction SMILES (left to right): [NH3+]CCS(=O)(=O)[O-].O=C([O-])CCC(=O)C(=O)[O-].O=O>>[NH3+]CC=O.O=S([O-])[O-].O=C([O-])CCC(=O)[O-].O=C=O.[H+]
Status: approved, chemically balanced.
Gene Ontology function: GO:0000908 taurine dioxygenase activity
Cross-references: M-CSA M0129; EcoCyc RXN0-299; MetaCyc RXN0-299; KEGG R05320

Enzymes curated in Swiss-Prot (2 proteins, 2 organisms):
- Escherichia coli (strain K12): tauD, Alpha-ketoglutarate-dependent taurine dioxygenase (P37610; physiological direction left-to-right; experimental; PMID:11955067, PMID:12741810, PMID:9287300, PMID:8808933)
- Pseudomonas putida (strain ATCC 47054 / DSM 6125 / CFBP 8728 / NCIMB 11950 / KT2440): tauD, Alpha-ketoglutarate-dependent taurine dioxygenase (Q88RA3; experimental; PMID:22221834)

Literature: PMID:11955067, PMID:9287300
